Molecular Mechanisms of Functional Adrenocortical Adenoma and Carcinoma: Genetic Characterization and Intracellular Signaling Pathway
Molecular Mechanisms of Functional Adrenocortical Adenoma and Carcinoma: Genetic Characterization and Intracellular Signaling Pathway. Hiroki Shimada, et al. Biomedicines. 2021 Aug;9(8):892. PMC8389593, F5

Transcriptional regulation of steroidogenic genes by the NR4A family. The promoter regions of CYP11B2 and HSD3B1 contain NR4A family binding sequences such as NGFIB and Nurr1, which regulate gene expression of CYP11B2 and HSD3B1 by forming a transcription factor complex. (A) Gene expression of CYP11B2 by NR4A family. (B) Gene expression of HSD3B1 by NR4A family. Although p300, SRC-1, and PARP1 have been reported as components of the complex, other components are still unknown.

Possible Homo sapiens genes, matched automatically to the figure's text: PARP1, AD5, CYP11B2, HSD3B1
